MNXR205165: reaction in the MetaNetX namespace

Reaction: Fatty-Acid-Ld-Sm-Pool (MNXM1563679) + glycerol (MNXM89612) = 1-Acylglycerol-Ld-Sm-Pool (MNXM1563685) + H2O (WATER)
Not balanced or not checked.
Compounds:
- Fatty-Acid-Ld-Sm-Pool (MNXM1563679; vmhM:HC02070), CHO2*, charge 0, SMILES [*]C(=O)O
- glycerol (MNXM89612; chebi:17754), C3H8O3, charge 0, SMILES OCC(O)CO
- 1-Acylglycerol-Ld-Sm-Pool (MNXM1563685; vmhM:HC02076), C4H7O4*, charge 0, SMILES [*]C(=O)OCC(O)CO
- H2O (WATER; mnx:WATER), H2O, charge 0, SMILES [H]O[H]

The same reaction in each source database:
- VMH HMR_0684: Water + 1-Acylglycerol-Ld-Sm-Pool => Glycerol + Fatty-Acid-Ld-Sm-Pool
